MNXR121313: reaction in the MetaNetX namespace

Reaction: an OxyC acyl-carrier protein (MNXM164560) + Pretetramid (MNXM78035) = nonaketamide tricyclic intermediate-[OxyC acyl-carrier protein] (MNXM165020)
Mass and charge balanced.
Compounds:
- an OxyC acyl-carrier protein (MNXM164560; metacycM:OxyC), C14H25N3O8PS*2, charge -1, SMILES [*]N[C@@H](COP(=O)([O-])OCC(C)(C)[C@@H](O)C(=O)NCCC(=O)NCCS)C([*])=O
- Pretetramid (MNXM78035; chebi:81646), C19H13NO6, charge 0, SMILES NC(=O)C1=C(O)C=C2C=C3C=C4C=CC=C(O)C4=C(O)C3=C(O)C2=C1O
- nonaketamide tricyclic intermediate-[OxyC acyl-carrier protein] (MNXM165020; metacycM:OxyC-tricyclic), C33H38N4O14PS*2, charge -1, SMILES [*]N[C@@H](COP(=O)([O-])OCC(C)(C)[C@@H](O)C(=O)NCCC(=O)NCCSC(=O)CC1=CC2=CC3=C(C(O)=CC=C3)C(O)=C2C(O)=C1C(=O)CC(N)=O)C([*])=O
EC numbers: 5.5.1

The same reaction in each source database:
- MetaCyc RXN-17983: nonaketamide tricyclic intermediate-[OxyC acyl-carrier protein] => pretetramide + an OxyC acyl-carrier protein + H+
